# Myomodulin
KEGG compound C15948
Also called: Myomodulin A

Properties
* Sequence: Pro Met Ser Met Leu Arg Leu-NH2
* Type: Peptide
* Organism: Aplysia californica [UP:MYOM1_APLCA]

Cross-references
* PubChem: 47205264
* ChEBI: 80200
* NIKKAJI: J366.796K
